A pathway in Pan troglodytes.

Interactions (the order is not curated; it follows the arrows of the diagram):
1. (MIR33A, MIR33B) -| ABCA1
2. Acetyl CoA -> Fatty Acids
3. Acetyl CoA -> Isoprenoids
4. Fatty Acids -> PPARG
5. Fatty Acids -> PPARD
6. Fatty Acids -> PPARA
7. Fatty Acids -> DIET
8. PPARG -> (ABCA1, LOC456557 (CYP4B1)) (dashed line)
9. PPARD -> ABCA1 (dashed line)
10. PPARA -> (LOC739864 (CYP4A22), ABCB4, ABCD2, ABCD3) (dashed line)
11. DIET -> 1,25-Dihydroxy-Vitamins D3
12. 1,25-Dihydroxy-Vitamins D3 -> LOC451858 (VDR)
13. LOC451858 (VDR) -> (LOC100616515 (CYP2C9), CYP3A4, LOC456052, LOC746729 (CYP24A1)) (dashed line)
14. Isoprenoids -> Lanosterol
15. Lanosterol -> 7-DehydroCholesterol
16. 7-DehydroCholesterol -> 1,25-Dihydroxy-Vitamins D3 (catalysed by CYP27B1)
17. 7-DehydroCholesterol -> Cholesterol
18. Cholesterol -> Bile Acids (catalysed by CYP7A1)
19. Cholesterol -> Oxysterol
20. Cholesterol -> Steroids
21. Bile Acids -> NR1H4
22. NR1H4 -> (ABCB11, LOC736962 (CYP8B1), CYP7A1) (dashed line)
23. Oxysterol -> NR1H3
24. NR1H3 -> (LOC459190 (ABCG5), ABCG1, CYP7A1, ABCA1, abcg6) (dashed line)
25. Steroids -> NR1I3
26. Steroids -> NR1I2
27. NR1I3 -> (CYP3A4, LOC735881 (CYP1A2), ABCC3, LOC456052, LOC450857 (CYP2E1), LOC100616515 (CYP2C9)) (dashed line)
28. NR1I2 -> (ABCC2, CYP3A4, ABCB1a, ABCB1, LOC100616515 (CYP2C9)) (dashed line)
29. DIET -> Retinoic acid
30. DIET -> Cholesterol
31. DIET -> Xenobiotics
32. Retinoic acid -> RARG
33. Retinoic acid -> RARA
34. Retinoic acid -> RARB
35. RARG -> LOC450614 (CYP26A1) (dashed line)
36. RARA -> LOC450614 (CYP26A1) (dashed line)
37. RARB -> LOC450614 (CYP26A1) (dashed line)
38. Xenobiotics -> NR1I3
39. Xenobiotics -> NR1I2
40. (MIR33B, MIR33A) -| ABCA1
41. (MIR33A, MIR33B) -| ABCB1

Genes and proteins (35): ABCA1, CYP3A4, PPARA, ABCC2, PPARG, NR1I2, ABCB11, RARA, CYP8B1, CYP1A2, ABCG5, ABCG1, MIR33B, MIR33A, CYP2C9, CYP26A1, NR1I3, VDR, ABCC3, CYP4A22, LOC456052, CYP7A1, RARB, CYP27B1, RARG, CYP4B1, ABCB4, CYP24A1, NR1H3, NR1H4, CYP2E1, ABCD2, PPARD, ABCD3, ABCB1

Metabolites: Fatty Acids, Steroids, Cholesterol, 7-DehydroCholesterol, 1,25-Dihydroxy-Vitamins D3, Bile Acids, Retinoic acid, Acetyl CoA, Lanosterol, Oxysterol, Isoprenoids

Pathway name: Nuclear receptors in lipid metabolism and toxicity
Pan troglodytes pathway, WikiPathways WP863
This pathway was inferred from Homo sapiens pathway WP299(r45336)] with a 80% conversion rate.
Classified as: lipid metabolic pathway

Nuclear receptors are transcription factors that are activated upon binding to its ligands. Initially, they had been classified as classic endocrine nuclear hormone receptors and orphan receptors. However, further studies have led to the identification of lipid ligands for some of these adopted orphan receptors, which are responsible for lipid metabolism, storage or elimination. One of the characteristics of these receptors is that they act by forming heterodimers with retinoid X receptor (RXR). The receptors include peroxisome proliferators-Activated receptors (PPARs) for fatty acids, liver X receptor (LCR) for oxysterols, Farnesoid X receptors (FXR) for bile acids and steroid xenobiotic receptor/X receptor (SXR/PXR or Nsil2) for xenobiotics. Other orphan receptors also require RXR for its functions are vitamin D receptor (VDR) for vitamin D and retinoic acid receptor (RAR) for retinoid acids, although these receptors are not involved in lipid metabolism. Upon binding to various ligands, three classes of proteins are synthesized including lipid binding proteins, the ATP-binding cassette (ABC) transporters and cytochrome P450 member proteins which catalyzes lipid anabolism, metabolism and elimination.
In addition to lipid metabolism, some members of the cytochrome P450 family genes are responsible for activation of procarcinogens, detoxification of environmental toxins and metabolism of drugs and xenobiotics. In particular, CAR, Nsil2 and recently identified VDR are important in up-regulation of these cytochromes. Of all the human cytochrome P450 genes, only a few CYP1A2, CYP2C9, CYP2C19, CYP2D6, CYP2E1 and CYP3A4 account for most toxicity effects, specifically CYP3A is responsible for clearing approximately half of the clinically prescribed drugs. For instance, acetaminophen, one of the most commonly used drug, is toxic in high doses due to the activation of CAR and the drugs subsequent conversion to acetyl-p-benzoquinone imine (NAPQI) by CYP1A2, CYP2E1 and CYP3A.

Notes on components:
- NR1H4: Farnesoid X-activated receptor